Reaction class: C1a-C1b:*-X:C1c-C1c
KEGG reaction class RC03565 (atom-type changes at the reaction centre, the different atoms and the matched atoms)

Substrate-product pairs:
L-Threonyl-[L-threonyl-carrier protein] / 4-Chloro-L-threonyl-[L-threonyl-carrier protein]

Reactions:
L-Threonyl-[L-threonyl-carrier protein] + 2-Oxoglutarate + Oxygen + Cl- <=> 4-Chloro-L-threonyl-[L-threonyl-carrier protein] + Succinate + CO2 + H2O (R12176)
